med29 (ZFIN:ZDB-GENE-021217-1)
Organism: Danio rerio
Type: Gene Ontology causal activity model

Annotated activities:
- med29 acts causally upstream of or within eye photoreceptor cell development [mutant phenotype: PMID 15716491]